SdpR regulon
Bacillus licheniformis DSM 13, RegPrecise 3

Biological process: Toxin-antitoxin system
Effector: SdpI, signal transduction protein
Regulator family: ArsR
Regulator locus tag: BLi00787
Regulog: SdpR - Bacillales
Regulator type: Transcription factor
Regulation mode: repressor
Size: 2 genes in 1 operons
Method: comparative genomics reconstruction; positions are relative to the first gene's start codon

Regulated operons:
- sdpR-sdpI. Site: ATTTAGTTAAATAACTAAAT at -42 (score 6.3). Genes: sdpR (BLi00787): Transcriptional regulator of SdpC resistance operon; sdpI (BLi00786): Integral membrane SdpC antitoxin.
